Gentiobiose (cpd05158) in ModelSEED biochemistry

formula C12H22O11, charge 0, mass 342.0; SMILES OC[C@H]1O[C@@H](OC[C@H]2O[C@@H](O)[C@H](O)[C@@H](O)[C@@H]2O)[C@H](O)[C@@H](O)[C@@H]1O; InChIKey DLRVVLDZNNYCBX-LIZSDCNHSA-N

Synonyms: beta-D-Glcp-(1->6)-beta-D-Glcp; beta-D-glucopyranose-(1->6)-beta-D-glucopyranose; beta-gentiobiose

KEGG C08240; MetaCyc CPD-3605

Formed in:
- H+ [outside] + Gentiobiose [outside] <=> H+ [inside] + Gentiobiose [inside] (rxn05699)
- H2O [inside] + ATP [inside] + Gentiobiose [outside] => ADP [inside] + Phosphate [inside] + H+ [inside] + Gentiobiose [inside] (rxn18555, EC 3.6.3.18)
- Gentiobiose [outside] <=> Gentiobiose [inside] (rxn29410)
Consumed in:
- H2O + Gentiobiose <=> 2 beta-D-Glucose (rxn21111)